CPD-8575 (cpd25350) in ModelSEED biochemistry

formula C4H6O3R, charge -1; SMILES *C(O)CCC(=O)[O-]

Synonyms: a 4-hydroxyalkanoic acid; a 4-hydroxycarboxlic acid

MetaCyc CPD-8575

Formed in:
- H2O + CPD-8574 <=> 2 H+ + CPD-8575 (rxn17380, EC 3.1.1.25)
- H2O + Gamma-lactones <=> 2 H+ + CPD-8575 (rxn46710)